Curated chemical-gene interactions, Comparative Toxicogenomics Database
Organism: Rattus norvegicus

Interactions in context:
- the compound inhibits the reaction [Colchicine results in increased activity of CASP3 protein] (PMID 12941380)
- the compound inhibits the reaction [Colchicine results in increased expression of CDK5 protein] (PMID 12941380)
- the compound inhibits the reaction [Colchicine results in increased expression of PAWR protein] (PMID 12941380)

Effects on cell and tissue processes:
- the compound inhibits the reaction [Colchicine results in increased apoptotic process], in Cerebellum, Neurons (PMID 12941380)
- the compound results in increased apoptotic process, in Prostate, Cell Line (PMID 16731754)

Compound: alvocidib (MeSH C077990)
